aceglutamide
Mus musculus, Comparative Toxicogenomics Database, MeSH C032007

Effects on cell and tissue processes:
- [aristolochic acid I affects amino acid metabolic process] which results in decreased abundance of aceglutamide, in Serum (PMID 39098565)
- [Diquat affects amino acid metabolic process] which results in decreased abundance of aceglutamide, in Kidney (PMID 36851058)
- [Dextran Sulfate affects glutamine metabolic process] which results in decreased abundance of aceglutamide, in Testis (PMID 35093514)
- [2-chloroethyl ethyl sulfide affects metabolic process] which results in increased abundance of aceglutamide, in Plasma (PMID 34534560)
